Relations of Homo sapiens PRRG1 in Comparative Toxicogenomics Database, through Pathway Commons
This database curates links between chemicals and genes. Its gene-to-gene pairs are inferred by rule, often only because both genes are linked to the same chemical, so the cited papers may not show a direct effect.

PRRG1 has its expression controlled by INS [PMID 28628672]; NOG [PMID 27188386].
PRRG1 is affected by 3-isobutyl-1-methyl-7H-xanthine [PMID 28628672]; 5-fluorouracil [PMID 17039268]; Arsenic [PMID 25304211]; Arsenic Trioxide [PMID 20458559]; aflatoxin B1 [PMID 20106945, 27153756]; aristolochic acid A [PMID 33212167]; benzo[a]pyrene [PMID 20106945, 27901495]; bis(2-ethylhexyl) phthalate [PMID 31163220]; bisphenol A [PMID 25594700, 28628672, 29275510, 30951980, 33296240]; cisplatin [PMID 27392435]; cyclosporin A [PMID 27989131]; dexamethasone [PMID 28628672]; dorsomorphin [PMID 27188386]; doxorubicin [PMID 29803840]; endosulfan [PMID 26615145]; entinostat [PMID 26272509, 27188386]; indometacin [PMID 28628672]; lead(0) [PMID 28903495]; leflunomide [PMID 28988120]; mercury dibromide [PMID 26272509, 27188386]; methylmercury chloride [PMID 28001369]; nickel sulfate [PMID 22714537]; panobinostat [PMID 26272509, 27188386]; permethrin [PMID 37047231]; phenylmercury acetate [PMID 26272509, 27188386].
PRRG1 is affected by potassium chromate [PMID 22714537]; resorcinol [PMID 22623647]; rotenone [PMID 29955902]; sodium arsenite [PMID 33939924]; sunitinib [PMID 31533062]; trichostatin A [PMID 24935251, 26272509, 27188386]; urethane [PMID 28818685]; valproic acid [PMID 23179753, 24383497, 24935251, 25979313, 26272509, 27188386 and 1 more]; vorinostat [PMID 26272509, 27188386].
PRRG1 is in a complex with CAPRIN1.